Left side:
- 1'-[1,2-di-(9Z,12Z-octadecadienoyl)-sn-glycero-3-phospho]-3'-[1-(9Z,12Z-octadecadienoyl)-sn-glycero-3-phospho]-glycerol [trilinoleoyl 2-monolysocardiolipin(2−)]: CHEBI:83580; formula C63H110O16P2, charge -2; SMILES CCCCC/C=C\C/C=C\CCCCCCCC(=O)OC[C@@H](O)COP(=O)([O-])OCC(O)COP(=O)([O-])OC[C@@H](COC(=O)CCCCCCC/C=C\C/C=C\CCCCC)OC(=O)CCCCCCC/C=C\C/C=C\CCCCC
- 1,2-di-(9Z-octadecenoyl)-sn-glycero-3-phosphocholine [1,2-dioleoyl-sn-glycero-3-phosphocholine]: CHEBI:74669; formula C44H84NO8P, charge 0; SMILES CCCCCCCC/C=C\CCCCCCCC(=O)OC[C@H](COP(=O)([O-])OCC[N+](C)(C)C)OC(=O)CCCCCCC/C=C\CCCCCCCC
Right side:
- 1'-[1,2-di-(9Z,12Z-octadecadienoyl)-sn-glycero-3-phospho]-3'-[1-(9Z,12Z-octadecadienoyl)-2-(9Z-octadecenoyl)-sn-glycero-3-phospho]-glycerol [1,1',2-trilinoleoyl-2'-oleoyl cardiolipin(2−)]: CHEBI:83582; formula C81H142O17P2, charge -2; SMILES CCCCC/C=C\C/C=C\CCCCCCCC(=O)OC[C@H](COP(=O)([O-])OCC(O)COP(=O)([O-])OC[C@@H](COC(=O)CCCCCCC/C=C\C/C=C\CCCCC)OC(=O)CCCCCCC/C=C\CCCCCCCC)OC(=O)CCCCCCC/C=C\C/C=C\CCCCC
- 1-(9Z-octadecenoyl)-sn-glycero-3-phosphocholine [1-O-oleoyl-sn-glycero-3-phosphocholine]: CHEBI:28610; formula C26H52NO7P, charge 0; SMILES CCCCCCCC/C=C\CCCCCCCC(=O)OC[C@@H](O)COP(=O)([O-])OCC[N+](C)(C)C
Reaction SMILES (left to right): CCCCC/C=C\C/C=C\CCCCCCCC(=O)OC[C@@H](O)COP(=O)([O-])OCC(O)COP(=O)([O-])OC[C@@H](COC(=O)CCCCCCC/C=C\C/C=C\CCCCC)OC(=O)CCCCCCC/C=C\C/C=C\CCCCC.CCCCCCCC/C=C\CCCCCCCC(=O)OC[C@H](COP(=O)([O-])OCC[N+](C)(C)C)OC(=O)CCCCCCC/C=C\CCCCCCCC>>CCCCC/C=C\C/C=C\CCCCCCCC(=O)OC[C@H](COP(=O)([O-])OCC(O)COP(=O)([O-])OC[C@@H](COC(=O)CCCCCCC/C=C\C/C=C\CCCCC)OC(=O)CCCCCCC/C=C\CCCCCCCC)OC(=O)CCCCCCC/C=C\C/C=C\CCCCC.CCCCCCCC/C=C\CCCCCCCC(=O)OC[C@@H](O)COP(=O)([O-])OCC[N+](C)(C)C
Status: approved, chemically balanced.

Enzymes curated in Swiss-Prot (1 proteins, 1 organisms):
- Saccharomyces cerevisiae (strain ATCC 204508 / S288c) (Baker's yeast): TAZ1, Tafazzin (Q06510; physiological direction left-to-right and right-to-left; experimental; PMID:28202545)

Literature: PMID:28202545

These participants make up RHEA:67836: 1'-[1,2-di-(9Z,12Z-octadecadienoyl)-sn-glycero-3-phospho]-3'-[1-(9Z,12Z-octadecadienoyl)-sn-glycero-3-phospho]-glycerol + 1,2-di-(9Z-octadecenoyl)-sn-glycero-3-phosphocholine = 1'-[1,2-di-(9Z,12Z-octadecadienoyl)-sn-glycero-3-phospho]-3'-[1-(9Z,12Z-octadecadienoyl)-2-(9Z-octadecenoyl)-sn-glycero-3-phospho]-glycerol + 1-(9Z-octadecenoyl)-sn-glycero-3-phosphocholine
Specific form of: 1'-[1,2-diacyl-sn-glycero-3-phospho],3'-[1-acyl-sn-glycero-3-phospho]-glycerol + a 1,2-diacyl-sn-glycero-3-phosphocholine = a cardiolipin + a 1-acyl-sn-glycero-3-phosphocholine (RHEA:33731)
